# Amidophosphoribosyltransferase (ADE4, YMR300C, UniProt P04046); also called ATase, Glutamine phosphoribosylpyrophosphate amidotransferase

Organism: Saccharomyces cerevisiae S288C
EC: 2.4.2.14
General function: Involved in amidophosphoribosyltransferase activity
Specific function: 5-phospho-beta-D-ribosylamine + diphosphate + L-glutamate = L-glutamine + 5-phospho-alpha-D-ribose 1-diphosphate + H(2)O

## Pathways
Alanine, aspartate and glutamate metabolism (ec00250); Purine metabolism (ec00230)

## Reactions
water + L-Glutamine + Phosphoribosyl pyrophosphate => Pyrophosphate + L-Glutamic acid + 5-Phosphoribosylamine

## Metabolites
L-Glutamine; 5-Phosphoribosylamine; Pyrophosphate; L-Glutamic acid; Phosphoribosyl pyrophosphate; water

## Gene Ontology
Function: transferase activity, transferring pentosyl groups; amidophosphoribosyltransferase activity; catalytic activity; transferase activity; transferase activity, transferring glycosyl groups
Process: nucleobase, nucleoside, nucleotide and nucleic acid metabolic process; nucleobase, nucleoside and nucleotide metabolic process; cellular metabolic process; cellular aromatic compound metabolic process; nucleobase metabolic process; nucleoside metabolic process; purine base metabolic process; purine base biosynthetic process; metabolic process; nitrogen compound metabolic process; cellular nitrogen compound metabolic process

## References
PMID 6376509, PMID 9169872, PMID 14562106, PMID 18407956